MNXR202346: reaction in the MetaNetX namespace

Reaction: glutathione disulfide (MNXM1371191) + (5S)-hydroxy-(6E,8Z)-octadecadienoate (MNXM1378812) + H2O (WATER) = (5S)-hydroperoxy-(6E,8Z)-octadecadienoate (MNXM1378810) + 2 glutathione (MNXM490899)
Mass and charge balanced.
Compounds:
- glutathione disulfide (MNXM1371191; chebi:58297), C20H30N6O12S2, charge -2, SMILES [NH3+][C@@H](CCC(=O)N[C@@H](CSSC[C@H](NC(=O)CC[C@H]([NH3+])C(=O)[O-])C(=O)NCC(=O)[O-])C(=O)NCC(=O)[O-])C(=O)[O-]
- (5S)-hydroxy-(6E,8Z)-octadecadienoate (MNXM1378812; chebi:194458), C18H31O3, charge -1, SMILES CCCCCCCCC/C=C\C=C\[C@@H](O)CCCC(=O)[O-]
- H2O (WATER; mnx:WATER), H2O, charge 0, SMILES [H]O[H]
- (5S)-hydroperoxy-(6E,8Z)-octadecadienoate (MNXM1378810; chebi:194451), C18H31O4, charge -1, SMILES CCCCCCCCC/C=C\C=C\[C@H](CCCC(=O)[O-])OO
- glutathione (MNXM490899; chebi:57925), C10H16N3O6S, charge -1, SMILES [NH3+][C@@H](CCC(=O)N[C@@H](CS)C(=O)NCC(=O)[O-])C(=O)[O-]

The same reaction in each source database:
- Rhea 75835: (5S)-hydroperoxy-(6E,8Z)-octadecadienoate + 2 glutathione = (5S)-hydroxy-(6E,8Z)-octadecadienoate + glutathione disulfide + H2O
